Zenocutuzumab Drug Metabolism (SMP0129862)

Organism: Homo sapiens
Category: Metabolite Pathway / Metabolic

Compounds and other labels in the diagram
Amino acids; Protein